trimethobenzamide
Homo sapiens, Comparative Toxicogenomics Database, MeSH C100146

Trimethobenzamide results in increased activity of protein:
- NR1I2 (PMID 25455453)
